MNXR157889: Gly-Try ABC transporters

Reaction: Gly-Tyr [side 1] + H(+) [side 1] + ADP [side 1] + phosphate [side 1] = Gly-Tyr [side 2] + ATP [side 1] + H2O [side 1]
Mass and charge balanced. Transport between compartments.
Compounds:
- Gly-Tyr (MNXM1093063; biggM:gly_tyr)
- H(+) (MNXM1; mnx:PROTON), H, charge 1, SMILES [H+]
- ADP (MNXM40333; chebi:456216), C10H12N5O10P2, charge -3, SMILES NC1=NC=NC2=C1N=CN2[C@@H]1O[C@H](COP(=O)([O-])OP(=O)([O-])[O-])[C@@H](O)[C@H]1O
- phosphate (MNXM9; chebi:43474), HO4P, charge -2, SMILES [H]OP(=O)([O-])[O-]
- ATP (MNXM3; chebi:30616), C10H12N5O13P3, charge -4, SMILES NC1=NC=NC2=C1N=CN2[C@@H]1O[C@H](COP(=O)([O-])OP(=O)([O-])OP(=O)([O-])[O-])[C@@H](O)[C@H]1O
- H2O (WATER; mnx:WATER), H2O, charge 0, SMILES [H]O[H]

The same reaction in each source database:
- BiGG GLYTYRabc (Gly-Try ABC transporters): ADP C10H12N5O10P2 [cytosol] + Phosphate [cytosol] + Gly-Tyr [cytosol] = ATP C10H12N5O13P3 [cytosol] + H2O H2O [cytosol] + Gly-Tyr [extracellular]
